phosphonate dehydrogenase
KEGG ortholog K18916
Symbol: ptxD
EC: 1.20.1.1

Functional classification:
- KEGG Orthology (KO) > Not Included in Pathway or Brite > Unclassified: metabolism > Enzymes with EC numbers
- Enzymes > 1. Oxidoreductases > 1.20  Acting on phosphorus or arsenic in donors > 1.20.1  With NAD+ or NADP+ as acceptor > 1.20.1.1  phosphonate dehydrogenase

Cross-references:
- COG: COG1052
- GO: 0050609

References:
- Costas AM et al. Purification and characterization of a novel phosphorus-oxidizing enzyme from Pseudomonas stutzeri WM88. J Biol Chem 276:17429-36 (2001) doi:10.1074/jbc.M011764200
